DUSP16 (dual specificity phosphatase 16)
Signalling relations curated in SPIKE. Organism: Homo sapiens.

- Interacts with: MAPK14 (Y2H) [PMID 20936779]